OXA1 (SGD:S000000956)
GO-CAM causal activity model. Organism: Saccharomyces cerevisiae S288C.

Annotated activities:
- OXA1 has membrane insertase activity [mutant phenotype: PMID 9428747]
- OXA1 has mitochondrial ribosome binding [direct assay: PMID 14657018]
- OXA1 acts in protein insertion into mitochondrial inner membrane [mutant phenotype: PMID 22846909]
- OXA1 acts in protein insertion into mitochondrial inner membrane from matrix [mutant phenotype: PMID 9428747]
- OXA1 acts in mitochondrial proton-transporting ATP synthase complex assembly [mutant phenotype: PMID 17344477]
Other statements:
- OXA1 (located in mitochondrial crista) [direct assay: PMID 22513091]
- OXA1 (located in mitochondrial inner boundary membrane) [direct assay: PMID 22513091]
- OXA1 (located in mitochondrion) [high throughput direct assay: PMID 16823961]